Lithocholic acid glycine conjugate
Organism: Homo sapiens

Receptors in cell-cell communication lists:
GPBAR1 (G protein-coupled bile acid receptor 1): listed by MetaLinksDB; metabolite binding; score 328